Regulon: RmgR regulon
Species: Bacillus subtilis subsp. subtilis str. 168
Database: RegPrecise 3
Biological process: Rhamnogalacturonides utilization
Regulator family: AraC
Regulator locus tag: BSU30150
Regulog: RmgR - Bacillales
Regulator type: Transcription factor
Regulation mode: activator
Size: 7 genes in 2 operons
Method: comparative genomics reconstruction; positions are relative to the first gene's start codon

Regulated operons:
Operon ytcP-ytcQ
  Site: TCATTT-(13)-TCTTTT at -206 (score 7.7)
  ytcP (BSU30170): Predicted unsaturated rhamnogalacturonyl ABC transporter, permease component 2
  ytcQ (BSU30160): Predicted unsaturated rhamnogalacturonyl ABC transporter, substrate-binding component
Operon yteP-rhiN2-yteS-yteT-yteU
  Site: TCATTT-(13)-TCTTTT at -154 (score 7.7)
  yteP (BSU30135): Predicted unsaturated rhamnogalacturonyl ABC transporter, permease component 1
  rhiN2 (BSU30120): Rhamnogalacturonyl hydrolase (EC 3.2.1.172)
  yteS (BSU30110): putative lipoprotein required for rhamnogalaturonan degradation
  yteT (BSU30100): Putative dehydrogenase of rhamnogalaturonan degradation
  yteU (BSU30090): Putative membrane enzyme for rhamnogalaturonan degradation
